NarP regulon
Shewanella loihica PV-4, RegPrecise 3

Biological process: Nitrate and nitrite respiration
Effector: Nitrite; Nitrate
Regulator family: LuxR
Regulator locus tag: Shew_0842
Regulog: NarP - Shewanellaceae
Regulator type: Transcription factor
Regulation mode: activator (repressor)
Size: 29 genes in 15 operons
Method: comparative genomics reconstruction; positions are relative to the first gene's start codon

Regulated operons:
Operon narQ-narP
  Site: TACCCCTTATGGGGTA at -161 (score 5.1)
  narQ (Shew_0843): Nitrate/nitrite sensor protein NarQ (EC 2.7.3.-)
  narP (Shew_0842): Nitrate/nitrite response regulator protein NarP, LuxR family
Operon nnrS2-nrfA2
  Site: TGCCTATAAAGAGGTA at -177 (score 4.4)
  nnrS2 (Shew_0504): NnrS protein involved in response to NO
  nrfA2 (Shew_0505): Nitrite reductase, cytochrome c(552)
Operon fccA
  Site: TACCTCTTTGTGATTA at -268 (score 4.5)
  fccA (Shew_3112): Fumarate reductase flavoprotein subunit (EC 1.3.99.1)
Operon SO4520
  Site: TATTCCTTAAGTGATA at -106 (score 4.3)
  SO4520 (Shew_0073): Coproporphyrinogen III oxidase, oxygen-independent
Operon napD-napA-napG-napH-napB
  Site: TACCTCTCAAGAGGTA at -123 (score 4.9)
  napD (Shew_3205): Periplasmic nitrate reductase component NapD
  napA (Shew_3206): Periplasmic nitrate reductase precursor (EC 1.7.99.4)
  napG (Shew_3207): Periplasmic nitrate reductase, ferredoxin-type protein NapG
  napH (Shew_3208): Periplasmic nitrate reductase, polyferredoxin NapH
  napB (Shew_3209): Nitrate reductase cytochrome c550-type subunit
Operon Shew_2655
  Sites: TACCACTTTAGAGATA at -166 (score 5); TACCTCTAATTCAGTA at -152 (score 4.3)
  Shew_2655: Conserved hypothetical protein
Operon nrfA
  Site: TACCCCATAAGGGGTA at -102 (score 5)
  nrfA (Shew_0844): Nitrite reductase, cytochrome c(552) (EC 1.7.2.2)
Operon mtrF
  Site: TACCTATAAAGGGATA at -21 (score 4.8)
  mtrF (Shew_0918): Decaheme cytochrome c MtrF
Operon napE2-napD2-napA2-napB2-napC2
  Site: TACCGATTTAGGGGTA at -153 (score 4.5)
  napE2 (Shew_1768): Periplasmic nitrate reductase component NapE
  napD2 (Shew_1769): Periplasmic nitrate reductase component NapD
  napA2 (Shew_1770): Periplasmic nitrate reductase precursor (EC 1.7.99.4)
  napB2 (Shew_1771): Nitrate reductase cytochrome c550-type subunit
  napC2 (Shew_1772): Cytochrome c-type protein NapC
Operon SO3058-SO3057-SO3056
  Site: CCCCTCTTTTTAGGTA at -107 (score 3.8)
  SO3058 (Shew_2281): Flavocytochrome c, flavin subunit
  SO3057 (Shew_2280): Phenylalanine/histidine ammonia-lyase family protein
  SO3056 (Shew_2279): Flavocytochrome c, heme submit
Operon SO3141
  Site: TACCTCCAAAGAGATA at -248 (score 5)
  SO3141 (Shew_2580): Nonaheme cytochrome c lipoprotein
Operon omcA
  Site: TACCTCTAAAGAAATA at -214 (score 5.1)
  omcA (Shew_2524): Surface localized decaheme cytochrome c lipoprotein, OmcA
Operon nhaD
  Site: TACCACTTTGTAGGTA at -156 (score 4.8)
  nhaD (Shew_0699): Na+/H+ antiporter NhaD
Operon mtrC-mtrA-mtrB
  Site: TACCCCTTTAGAAATA at -193 (score 5.2)
  mtrC (Shew_2525): Surface localized decaheme cytochrome c lipoprotein, MtrC
  mtrA (Shew_2526): Periplasmic decaheme cytochrome c, MtrA
  mtrB (Shew_2527): Outer membrane protein, MtrB
Operon omp35
  Site: TACCCCTTTGGGAGTA at -261 (score 4.9)
  omp35 (Shew_3260): Outer membrane porin, predicted
